pre-pseudomonine (cpd31988) in ModelSEED biochemistry

formula C16H19N4O4, charge 1, mass 330.343; SMILES C[C@H]1OC(c2ccccc2O)=N[C@@H]1C(=O)N(O)CCc1c[nH]c[nH+]1; InChIKey VUWQVSPTFMKLPM-YGRLFVJLSA-O

MetaCyc CPD-21000

Formed in:
- N-hydroxyhistamine + Salicylmethyloxazolinyl-PmsG <=> ACP + pre-pseudomonine (rxn42297)
Consumed in:
- pre-pseudomonine <=> 2-hydroxy-N-[2-[2-(1H-imidazol-5-yl)ethyl]-5-methyl-3-oxo-1,2-oxazolidin-4-yl]benzamide (rxn46753)